amicoumacin B (cpd46921) in ModelSEED biochemistry

formula C20H28N2O8, charge 0, mass 424.45; SMILES CC(C)C[C@H](NC(=O)[C@@H](O)[C@@H](O)[C@@H]([NH3+])CC(=O)[O-])[C@@H]1Cc2cccc(O)c2C(=O)O1; InChIKey LOXFXXGTOVWWQV-YKRRISCLSA-N

MetaCyc CPD-22563

Formed in:
- H2O + amicoumacin A => NH3 + amicoumacin B (rxn59884)
- H2O + amicoumacin C => H+ + amicoumacin B (rxn60654)
Consumed in:
- ATP + amicoumacin B <=> ADP + H+ + amicoumacin B 2-phosphate (rxn57088)